An enzyme class
Reactions measured:
- ATP + H2O <-> ADP + Phosphate
- H2O + UTP <-> Phosphate + UDP
- H2O + CTP <-> Phosphate + CDP
- ADP + H2O <-> Phosphate + AMP
- H2O + dUTP <-> Phosphate + dUDP
- H2O + GTP <-> Phosphate + GDP
- H2O + Thiamine diphosphate <-> Phosphate + Thiamine monophosphate
- H2O + NTP <-> Phosphate + NDP
- H2O + dATP <-> Phosphate + dADP
- H2O + dCTP <-> Phosphate + dCDP
- H2O + dGTP <-> Phosphate + dGDP
- H2O + dTTP <-> Phosphate + TDP

EC 3.6.1.15, nucleoside-triphosphatase (SABIO-RK enzyme)
Other names: unspecific diphosphate phosphohydrolase; nucleoside triphosphate phosphohydrolase; nucleoside-5-triphosphate phosphohydrolase; nucleoside 5-triphosphatase
Class: Hydrolases > Acting on acid anhydrides > In phosphorous-containing anhydrides